Relations of Homo sapiens CXCL13 in Comparative Toxicogenomics Database, through Pathway Commons
Pathway Commons computed the links between genes from records about chemicals. Many just mean that two genes share a chemical or a treatment in the cited papers.

CXCL13 has its expression controlled by AHR [PMID 17900530]; CYP1A1 [PMID 17900530].
CXCL13 is affected by 1-nitropyrene [PMID 19428942]; 2,3,7,8-tetrachlorodibenzodioxine [PMID 17900530, 20106945, 21215274, 22298810, 26159488, 26377647 and 1 more]; CGP 52608 [PMID 28238834]; CH-223191 [PMID 28655636]; N,N-diethyl-m-toluamide [PMID 27091632]; O-methyleugenol [PMID 32234424]; S-(1,2-dichlorovinyl)-L-cysteine [PMID 35811015]; aflatoxin B1 [PMID 32234424]; benzo[a]pyrene [PMID 19770486, 20106945, 21839799, 27901495]; carbamazepine [PMID 25979313]; cyclosporin A [PMID 20106945]; endocannabinoid [PMID 30102254]; iron(2+) sulfate (anhydrous) [PMID 19428942]; lipopolysaccharide [PMID 19136613, 27339419, 35811015]; methylmercury chloride [PMID 28001369, 31378766]; mifepristone [PMID 17584828]; nickel dichloride [PMID 23090859]; paracetamol [PMID 26690555, 29067470, 33387578]; polycyclic arene [PMID 30753342]; silicon dioxide [PMID 19428942]; sodium arsenite [PMID 17879257, 21911445, 28589171, 29301061]; succimer [PMID 26378955]; tofacitinib [PMID 25398374]; zinc dichloride [PMID 19428942].
CXCL13 is in a complex with AHR; CXCR5; RELB; RORA.